methyl linoleate
Homo sapiens, Comparative Toxicogenomics Database, MeSH C005575

Interactions in context:
- methyl linoleate inhibits the reaction [IYD protein results in increased metabolism of Monoiodotyrosine] (PMID 33352258)
